Glycine, serine and threonine metabolism in Komagataella phaffii GS115
Subsystem of OptFlux repository model iLC915, a genome-scale metabolic model of Komagataella phaffii GS115. It holds 17 reactions and 18 genes.

1. 3-Phospho-D-glycerate:NAD+ 2-oxidoreductase (r86)
   NAD+_C21H28N7O14P2 + 3-Phospho-D-glycerate_C3H7O7P => NADH_C21H29N7O14P2 + 3-Phosphonooxypyruvate_C3H5O7P + H+_H  (cytoplasm)
   Genes: PAS_chr2-1_0657

2. L-homoserine:NADP+ oxidoreductase (r46)
   NADPH_C21H30N7O17P3 + L-Aspartate 4-semialdehyde_C4H7NO3 + H+_H => L-Homoserine_C4H9NO3 + NADP+_C21H29N7O17P3  (cytoplasm)
   Genes: PAS_chr1-4_0049

3. ATP:L-homoserine O-phosphotransferase (r575)
   L-Homoserine_C4H9NO3 + ATP_C10H16N5O13P3 => O-Phospho-L-homoserine_C4H10NO6P + ADP_C10H15N5O10P2  (cytoplasm)
   Genes: PAS_chr3_0899

4. O-phospho-L-homoserine phosphate-lyase (adding (r953)
   O-Phospho-L-homoserine_C4H10NO6P + H2O_H2O => Orthophosphate_H3PO4 + L-Threonine_C4H9NO3  (cytoplasm)
   Genes: PAS_chr2-1_0269

5. L-threonine ammonia-lyase (2-oxobutanoate-forming) (r958)
   L-Threonine_C4H9NO3 => NH3_NH3 + 2-Oxobutanoate_C4H6O3  (cytoplasm)
   Genes: PAS_chr1-4_0243 or PAS_chr2-2_0408

6. L-threonine acetaldehyde-lyase (glycine-forming) (r876)
   L-Threonine_C4H9NO3 <=> Acetaldehyde_C2H4O + Glycine_C2H5NO2  (cytoplasm)
   Genes: PAS_chr4_0112

7. glycine:oxygen oxidoreductase (deaminating); (r243)
   H2O_H2O + Oxygen_O2 + Glycine_C2H5NO2 => Glyoxylate_C2H2O3 + H2O2_H2O2 + NH3_NH3  (cytoplasm)
   Genes: PAS_chr3_1033

8. 3-Phosphoserine:2-oxoglutarate aminotransferase (r535)
   L-Glutamate_C5H9NO4 + 3-Phosphonooxypyruvate_C3H5O7P => 2-Oxoglutarate_C5H6O5 + O-Phospho-L-serine_C3H8NO6P  (cytoplasm)
   Genes: PAS_chr3_0566

9. ectoine hydroxylase (r110)
   2-Oxoglutarate_C5H6O5 + L-Ectoine_C6H10N2O2 + Oxygen_O2 => 5-Hydroxyectoine_C6H10N2O3 + CO2_CO2 + Succinate_C4H6O4  (cytoplasm)
   Genes: PAS_c034_0011

10. O-phospho-L-serine phosphohydrolase (r714)
   H2O_H2O + O-Phospho-L-serine_C3H8NO6P => L-Serine_C3H7NO3 + Orthophosphate_H3PO4  (cytoplasm)
   Genes: PAS_chr4_0285

11. L-serine hydro-lyase (adding homocysteine; L-cystathionine-forming) (r916)
   L-Serine_C3H7NO3 + L-Homocysteine_C4H9NO2S => H2O_H2O + L-Cystathionine_C7H14N2O4S  (cytoplasm)
   Genes: PAS_chr2-2_0137

12. L-serine hydro-lyase [adding 1-C-(indol-3-yl)glycerol 3-phosphate; (r911)
   Indoleglycerol phosphate_C11H14NO6P + L-Serine_C3H7NO3 => D-Glyceraldehyde 3-phosphate_C3H7O6P + L-Tryptophan_C11H12N2O2 + H2O_H2O  (cytoplasm)
   Genes: PAS_chr3_0634 or PAS_chr2-1_0679

13. L-serine ammonia-lyase (r957)
   L-Serine_C3H7NO3 => NH3_NH3 + Pyruvate_C3H4O3  (cytoplasm)
   Genes: PAS_chr1-4_0243 or PAS_chr2-2_0408

14. succinyl-CoA:glycine C-succinyltransferase (decarboxylating) (r385)
   Succinyl-CoA_C25H40N7O19P3S + Glycine_C2H5NO2 => CoA_C21H36N7O16P3S + CO2_CO2 + 5-Aminolevulinate_C5H9NO3  (mitochondria)
   Genes: PAS_chr2-1_0716

15. glycine:lipoylprotein oxidoreductase (decarboxylating and (r244)
   Lipoylprotein_C8H14NOS2R + Glycine_C2H5NO2 => S-Aminomethyldihydrolipoylprotein_C9H19N2OS2R + CO2_CO2  (mitochondria)
   Genes: PAS_FragB_0053

16. S-aminomethyldihydrolipoylprotein:(6S)-tetrahydrofolate (r306)
   Tetrahydrofolate_C19H23N7O6 + S-Aminomethyldihydrolipoylprotein_C9H19N2OS2R => 5,10-Methylenetetrahydrofolate_C20H23N7O6 + Dihydrolipoylprotein_C8H16NOS2R + NH3_NH3  (mitochondria)
   Genes: PAS_chr2-2_0492

17. dihydrolipoylprotein:NAD+ oxidoreductase (r278)
   Dihydrolipoylprotein_C8H16NOS2R + NAD+_C21H28N7O14P2 => Lipoylprotein_C8H14NOS2R + H+_H + NADH_C21H29N7O14P2  (mitochondria)
   Genes: PAS_chr2-2_0048